Reaction: dimethylallyl-diphosphate:isopentenyl-diphosphate dimethylallylcistransferase
KEGG reaction R01659

[Equation]
Dimethylallyl diphosphate + Isopentenyl diphosphate <=> Diphosphate + Neryl diphosphate

[Compounds]
- Diphosphate (C00013, H4P2O7)
- Isopentenyl diphosphate (C00129, C5H12O7P2)
- Dimethylallyl diphosphate (C00235, C5H12O7P2)
- Neryl diphosphate (C02569, C10H20O7P2)

[Substrate-product pairs]
- Isopentenyl diphosphate / Neryl diphosphate (RC00279)

[Enzymes]
- nerylneryl diphosphate synthase (EC 2.5.1.142)
- dimethylallylcistransferase (EC 2.5.1.28)
- (2Z,6Z)-farnesyl diphosphate synthase (EC 2.5.1.92)

[Comment]
- the first step of two-step reaction (see R09633, R01659+R12638)
- the first step of three-step reaction (see R11940, R01659+R12638+R12639)

[Cross-references]
- RHEA: 11331
